Organism: Homo sapiens

Complexes listed under this subunit:
1. [this subunit] x2 [PDB; PDB:6m22, PDB:6m1y, PDB:7ain, PDB:6y5r, PDB:7ngb, PDB:7aio, PDB:6y5v, PDB:7d90]

Subunit: SLC12A6